Pathway figure: Proposed mechanism of differential regulations of NFKB – miR-29b – p53 pathway by S100A7 in different types of breast cancer cells
Paper: miR-29b defines the pro-/anti-proliferative effects of S100A7 in breast cancer. Helong Zhao, et al. Mol Cancer. 2015;14:11. PMC4314775, F7
Possible Homo sapiens genes, matched automatically to the figure's text: S100A7, CDC42, YY1

Caption: Proposed mechanism of differential regulations of NF-κB – miR-29b – p53 pathway by S100A7 in different types of breast cancer cells.
